Nr1d1 (nuclear receptor subfamily 1, group D, member 1)
Mus musculus, PhosphoSitePlus regulatory sites

Protein type: Nuclear receptor; Transcription factor
UniProt: Q3UV55

Modified sites with a known effect (1):
- T275 phosphorylation: SQFPQQLtPPRSPSP | function: protein degradation | note: modulate amplitude of circadian clock | PMID 27238018
